Curated chemical-gene interactions, Comparative Toxicogenomics Database
Organism: Mus musculus

Interactions in context:
- the compound inhibits the reaction [ATP7A protein mutant form promotes the reaction [lipopolysaccharide, E coli O55-B5 results in increased expression of CXCL1 protein]] (PMID 23604539)
- the compound promotes the reaction [ATP7A protein mutant form inhibits the reaction [lipopolysaccharide, E coli O55-B5 results in increased expression of CCL2 protein]] (PMID 23604539)
- the compound promotes the reaction [ATP7A protein mutant form inhibits the reaction [lipopolysaccharide, E coli O55-B5 results in increased expression of CCL7 protein]] (PMID 23604539)
- the compound promotes the reaction [ATP7A protein mutant form inhibits the reaction [lipopolysaccharide, E coli O55-B5 results in increased expression of IFNG protein]] (PMID 23604539)
- the compound promotes the reaction [ATP7A protein mutant form inhibits the reaction [lipopolysaccharide, E coli O55-B5 results in increased expression of VEGFA protein]] (PMID 23604539)
- the compound inhibits the reaction [lipopolysaccharide, E coli O55-B5 results in increased expression of CCL2 protein] (PMID 23604539)
- the compound inhibits the reaction [lipopolysaccharide, E coli O55-B5 results in increased expression of CCL4 protein] (PMID 23604539)
- the compound inhibits the reaction [lipopolysaccharide, E coli O55-B5 results in increased expression of CCL5 protein] (PMID 23604539)
- the compound inhibits the reaction [lipopolysaccharide, E coli O55-B5 results in increased expression of CCL7 protein] (PMID 23604539)
- the compound inhibits the reaction [lipopolysaccharide, E coli O55-B5 results in increased expression of CXCL1 protein] (PMID 23604539)
- the compound inhibits the reaction [lipopolysaccharide, E coli O55-B5 results in increased expression of CXCL2 protein] (PMID 23604539)
- the compound inhibits the reaction [lipopolysaccharide, E coli O55-B5 results in increased expression of FGF9 protein] (PMID 23604539)
- the compound inhibits the reaction [lipopolysaccharide, E coli O55-B5 results in increased expression of IFNG protein] (PMID 23604539)
- the compound inhibits the reaction [lipopolysaccharide, E coli O55-B5 results in increased expression of IL12A protein] (PMID 23604539)
- the compound inhibits the reaction [lipopolysaccharide, E coli O55-B5 results in increased expression of IL1A protein] (PMID 23604539)
- the compound inhibits the reaction [lipopolysaccharide, E coli O55-B5 results in increased expression of IL2 protein] (PMID 23604539)
- the compound inhibits the reaction [lipopolysaccharide, E coli O55-B5 results in increased expression of IL3 protein] (PMID 23604539)
- the compound inhibits the reaction [lipopolysaccharide, E coli O55-B5 results in increased expression of IL4 protein] (PMID 23604539)
- the compound inhibits the reaction [lipopolysaccharide, E coli O55-B5 results in increased expression of IL6 protein] (PMID 23604539)
- the compound inhibits the reaction [lipopolysaccharide, E coli O55-B5 results in increased expression of TNF protein] (PMID 23604539)
- the compound inhibits the reaction [lipopolysaccharide, E coli O55-B5 results in increased expression of VEGFA protein] (PMID 23604539)

Compound: neocuproine (MeSH C002701)
